Target: ZNF213
Organism: Homo sapiens
Identifier: O14771
Protein name: Zinc finger protein 213

Regulation collected from pathway and interaction resources:
Signalling regulators without a cited paper, each activates ZNF213: MARK2, NEK3 [Wang]
Binding partners, no direction known: SCAND1 [HINT, HuRI, IntAct; PMID 33961781, 32296183]; ZSCAN21 [HINT, HuRI, IntAct; PMID 33961781, 32296183]

Intercellular roles and location: intracellular